GHRHR: pathway-derived functional interactions
Reactome functional interaction network. Organism: Homo sapiens.

- GHRHR is acted on by [catalysis, same complex, shared input] GNAS, GNB1, GNG2.
- GHRHR is acted on by [catalysis, shared input] ADORA2B.
- GHRHR is functionally linked, without direction, to [same complex, shared input] GHRH.